Transcription factor: Dsp1 (Dorsal switch protein 1)
Organism: Drosophila melanogaster
Source: DroID transcription factor to gene interactions

Targets from modENCODE-24-JAN-11 (1526):
14-3-3zeta, Abcd3, abd-A, Abd-B, AcCoAS, Acf, Ack, Act5C, Actn, Acyp2, ADD1, Adk2, Adss, Afti, ago, AGO1, AGO2, Agpat3, Akap200, akirin, Akt, Aldh-III, Alg2, Alh, alph,
alpha-Man-Ia, alpha-Spec, alphaTub84B, alt, Amun, amx, Ankle2, Ant2, aop, aos, ap, AP-1gamma, AP-1mu, Apc, aPKC, app, Aps, apt, ara, Archease, Arf1, Arf6, ArgRS, ari-2, Arl1,
Arl5, arm, Arp3, Arpc2, arr, aru, Asap, ASPP, AspRS-m, ast, Asx, Atat, Atet, Atg1, Atg17, Atg18a, Atg2, Atg6, Atg8a, atl, atos, Atpalpha, ATPsynC, ATPsyndelta, ATPsynE,
ATPsynG, ATPsyngamma, Atu, Atx2, Atxn7, aus, Axn, Axs, Axud1, B-H2, B4, B52, Bacc, ball, baz, bbx, bchs, BCL7-like, Bdp1, bel, ben, BicD, Bicra, bif, bin3,
Blimp-1, bmm, BNIP3, bnl, bocks, bol, bon, BORCS6, bou, brat, brk, brm, bru3, Bruce, BRWD3, brwl, bsd, Bsg, bsk, BTBD9, BtbVII, btd, Btk, bun, bur,
bves, c(3)G, c11.1, C15, C3G, cact, cad, CAH3, CalpA, Calr, CAP, Capr, caps, CASK, Cat, caup, cav, Cbl, CBP, cbt, Cdc14, Cdc23, Cdc37, Cdc42, Cdep,
CdGAPr, CDK2AP1, Cdk4, Cds, ced-6, Cerk, Cf2, cg, CG10011, CG10055, CG10098, CG10321, CG10338, CG10383, CG10462, CG10466, CG10479, CG10543, CG10600, CG10731, CG10903, CG10914, CG10949, CG10958, CG11030,
CG11089, CG11109, CG11122, CG11151, CG11357, CG11362, CG11537, CG11593, CG11655, CG11791, CG11927, CG12054, CG12093, CG12112, CG12316, CG12375, CG12576, CG12643, CG1271, CG12818, CG12862, CG12896, CG12974, CG13001, CG13085,
CG13204, CG13398, CG1354, CG13625, CG13671, CG13784, CG13894, CG13917, CG13921, CG14339, CG14441, CG14442, CG14478, CG14502, CG14710, CG1486, CG14995, CG15107, CG15247, CG1532, CG15386, CG15525, CG15701, CG15706, CG15717,
CG15760, CG15771, CG1578, CG1628, CG1662, CG16700, CG16717, CG16721, CG17002, CG17068, CG17233, CG1737, CG17598, CG17600, CG17816, CG1785, CG17977, CG1806, CG18063, CG1812, CG1824, CG18507, CG18536, CG18766, CG18858,
CG1888, CG1907, CG1910, CG1998, CG2004, CG2162, CG2186, CG2211, CG2310, CG2519, CG2691, CG2747, CG2765, CG2889, CG2924, CG3008, CG30105, CG30122, CG30159, CG3038, CG30389, CG30394, CG30496, CG3061, CG3097,
CG31038, CG31122, CG31140, CG31141, CG31211, CG31224, CG31301, CG31522, CG31523, CG31626, CG31635, CG31650, CG31688, CG31729, CG31908, CG32066, CG32163, CG32264, CG32313, CG32428, CG32436, CG32486, CG32533, CG32590, CG32638,
CG32767, CG32772, CG32813, CG33111, CG33155, CG33169, CG33170, CG33203, CG33229, CG3337, CG33679, CG3386, CG33995, CG3408, CG34133, CG34150, CG34228, CG3529, CG3552, CG3638, CG3655, CG3662, CG3719, CG3744, CG3777,
CG3829, CG3847, CG3909, CG3919, CG4022, CG4041, CG4042, CG42238, CG42245, CG42307, CG42371, CG42374, CG4238, CG42542, CG42556, CG42637, CG42671, CG42788, CG4338, CG43658, CG43759, CG4404, CG4455, CG44774, CG44838,
CG4496, CG4502, CG4766, CG4768, CG4951, CG4970, CG5004, CG5087, CG5180, CG5191, CG5273, CG5445, CG5611, CG5715, CG5793, CG5815, CG5828, CG5854, CG5880, CG5938, CG5953, CG5986, CG6051, CG6066, CG6329,
CG6398, CG6424, CG6565, CG6707, CG6765, CG6891, CG6951, CG6966, CG6983, CG7029, CG7215, CG7326, CG7369, CG7484, CG7546, CG7600, CG7611, CG7646, CG7655, CG7841, CG7987, CG8003, CG8026, CG8031, CG8034,
CG8132, CG8142, CG8155, CG8176, CG8202, CG8306, CG8312, CG8414, CG8578, CG8668, CG8929, CG9003, CG9114, CG9171, CG9205, CG9281, CG9328, CG9331, CG9399, CG9588, CG9663, CG9743, CG9784, CG9839, CG9921,
chb, CHES-1-like, chic, chif, chn, chrb, Chro, cib, cic, cindr, Cip4, ck, Cka, CkIalpha, CkIIbeta, ckn, Clamp, CLIP-190, Cln7, clu, cnc, cnn, cno, comm2, Con,
conv, Coq9, cora, CoRest, corn, coro, Corp, corto, COX7AL2, Cp110, Cp190, Cph, Cpr, Cpsf160, Cpsf6, crb, CrebA, CrebB, croc, crol, crp, Csp, CstF64, CtBP, Ctl1,
Ctl2, ctp, CtsF, Ctu2, cue, Cul5, cv, cwo, CycA, CycB3, CycE, CycG, CycT, Cyfip, Cypl, Cyt-c-d, D, Dab, dac, Dad, dally, dan, dap, Daxx, dbo,
dbr, dco, DCP2, Dd, Dek, Der-1, Df31, Dfd, Dg, dia, Diap1, didum, Diedel, dikar, disco, dlg1, Dlg5, Dlic, Dll, dlp, dlt, DnaJ-H, dnc, dnt, Doa,
Doc1, Doc3, Dok, dom, dome, dop, Dora, dos, Dp, Dp1, dpa, DPCoAC, Dph1, dpp, Dr, Drak, Dredd, Drgx, drk, drm, drongo, dsd, dsh, Dsor1, Dsp1,
DUBAI, dup, dve, dx, Dyb, Dyrk2, Dyro, Dys, E(bx), e(r), E(spl)m2-BFM, E(spl)m3-HLH, E(spl)m4-BFM, E(spl)m8-HLH, E(spl)malpha-BFM, E(spl)mbeta-HLH, e(y)3, E23, E2f1, E5, east, Eb1, ebd1, ebd2, ec,
EcR, ed, Edc3, eEF2, eff, eg, egl, egr, eIF1A, eIF2beta, eIF3b, eIF3h, eIF3j, eIF4A, eIF4E1, eIF4G2, Eip75B, elav, elB, elm, Elp2, Elys, emc, EMC6, ems,
en, ena, enc, EndoA, Enoph, ens, Epp, eRF1, eRF3, ergic53, erm, ERR, Ets98B, eve, Evi5, ewg, ex, exex, ey, eya, eyg, Faf2, fax, FBgn0000054, FBgn0000497,
FBgn0000556, FBgn0001981, FBgn0003887, FBgn0003888, FBgn0004009, FBgn0004364, FBgn0005630, FBgn0010575, FBgn0013984, FBgn0014002, FBgn0015324, FBgn0015393, FBgn0019886, FBgn0025683, FBgn0026370, FBgn0028665, FBgn0031464, FBgn0031842, FBgn0035707, FBgn0035987, FBgn0036998, FBgn0041203, FBgn0050118, FBgn0086899, FBgn0086901,
FBgn0261613, FBgn0262511, FBgn0262735, FBgn0265434, FBgn0266375, Fbl6, FBXO11, fdl, fend, FER, Fer1HCH, Fer2LCH, Fhos, Fili, Fkbp12, Fkbp39, fkh, flap, flfl, Flo1, Flo2, Fmr1, fne, foi, fok,
for, FoxK, fra, frj, fry, fs(1)h, Fs(2)Ket, Fsn, Fur1, fus, fwd, fwe, fz, fz4, fzr, g, G9a, Galphai, Galphao, Galphaq, Gapvd1, gb, Gbeta13F, gce, gcl,
Gclc, gem, Gfat2, Gga, gish, Git, gkt, GlcAT-P, glec, Glut4EF, Glyp, GlyRS, Glys, goe, Got2, Gp150, Gpdh1, gpp, Gprk2, Graf, grh, Grip71, grn, gro, grsm,
gsb, Gsc, GstO1, GstT4, Gug, gw, Gyc76C, gzl, H, H15, hang, hb, hbn, HDAC1, HDAC4, HDAC6, Hecw, heix, Hel25E, hep, heph, Herp, Hgsnat, HGTX, hh,
hid, Hip14, Hipk, His2Av, His3.3B, His3:CG33803, His3:CG33809, His3:CG33827, His3:CG33842, His3:CG33845, His3:CG33848, His3:CG33854, His3:CG33863, His4:CG33869, His4:CG33875, His4:CG33879, His4:CG33881, His4:CG33883, His4:CG33893, His4:CG33905, His4:CG33909, HisRS, hiw, Hmbs, HmgD,
Hmgs, HmgZ, Hmt4-20, Hnf4, hng2, HnRNP-K, homer, how, Hph, hppy, HPS4, Hr39, Hr96, Hrb27C, hrg, Hsc70-4, Hsp110, Hsp27, Hsp70Aa, Hsp70Ab, Hsp70Ba, Hsp70Bb, Hsp70Bbb, hth, htl,
hts, hyd, Hyls1, ics, Idh3a, Ilp6, imd, ImpE3, inaE, Indy, insb, insc, IntS6, inv, Inx2, Inx3, Ip6k, Ir60b, Ire1, Itgbn, Itpr, jar, Jarid2, jigr1, JIL-1,
jing, jumu, Jupiter, jvl, Kap3, Karybeta3, Kat60, kay, Kdm2, Kdm3, Kdm5, kdn, Keap1, kek5, ken, kermit, kibra, kis, klar, Klp10A, klu, kmr, kn, knrl, koi,
Kpc1, Kr, kra, kri, Krn, KrT95D, ksh, kuk, kuz, l(1)10Bb, l(1)G0289, l(1)G0320, l(2)34Fd, l(2)k01209, l(3)04053, l(3)73Ah, l(3)L1231, l(3)neo38, lab, Lac, lace, Lam, LanB1, lap, larp,
Larp4B, Lasp, lawc, lbl, Ldh, lectin-22C, lig, lili, lilli, Lim1, lin-52, Liprin-alpha, Lis-1, Lk6, Lkb1, Lmpt, lms, lncRNA:CR30055, lncRNA:CR42862, lncRNA:CR9162, Lnk, loco, lolal, LPCAT, lqf,
Lrch, Lsm12a, LysRS, M1BP, mab-21, mAChR-A, Mad, Madm, mael, mahe, mam, Mapmodulin, mars, mask, mats, Max, mbc, MBD-like, mbl, Mbs, mbt, Mccc1, Mcm10, Mcr, MED27,
MED8, Mef2, mEFTu1, mei-P26, mei-W68, Meics, Meltrin, Membrin, Men-b, MEP-1, MESK2, MESR4, Mettl3, Mettl5, MFS10, MFS14, Mgat2, Mgat4a, mgl, Mhcl, mi, Mi-2, Mical, mid, milt,
mim, mio, mip120, mip40, miple2, Mipp2, mirr, Mitofilin, Mkp3, Mlc-c, mld, MME1, Mms19, mnb, Mnn1, Mnt, Mob2, Moca-cyp, mod(mdg4), Moe, Mondo, mor, Mpc1, Mppe, mri,
mrj, Mrm2, mRpL17, mRpL2, mRpL3, mRpL35, mRpL47, mRpL53, mRpS14, mRpS16, mRpS6, mrt, Mrtf, mrva, msb1l, msk, MTA1-like, MTF-1, mtgo, Mtl, mts, mub, mura, mus312, Mvl,
mxt, mys, N, Naa15-16, NANS, NAT1, Nca, Ncoa6, ND-B18, Ndf, Ndfip, NdufV3, Nedd4, nej, Nelf-A, Nep1, nero, NetB, Nf-YB, Nf1, NFAT, NK7.1, NKAIN, nkd, Nlp,
Nmnat, nmo, Nnf1a, noc, nocte, noi, Nop56, not, Not1, Notum, Npc2a, Nph, Npl4, Nprl3, Nrg, nrv1, nrv2, nsl1, nst, Nt5c, Ntan1, Ntf-2, NTPase, Nuak, nub,
nudE, nuf, numb, Nup153, Nup205, Nup214, Nup50, Nup98-96, oaf, Oatp30B, Oatp74D, oc, ocm, OdsH, opa, Optix, Orai, Orct2, orion, Orp8, osa, otk, OtopLa, otp, ovo,
oys, P5CDh1, pAbp, Paip2, Pak, Pak3, PAN3, par-1, Pat1, path, Patronin, Pax, pb, Pcf11, Pcl, pcs, Pcyt1, Pdcd4, Pdha, Pdk1, pdm2, Pdp1, pds5, PDZ-GEF, Pect,
Pep, pes, Pez, Pfrx, Pgant5, PGAP1, ph-d, ph-p, phol, Phs, Pi3K21B, Pi3K92E, pico, Piezo, Pisd, Pits, Pitslre, Pka-C1, Pka-R2, pkaap, Pkc98E, PKD, Pkn, Plod, PNPase,
pnr, pnt, pnut, PNUTS, pod1, PolD1, PolE1, PolrMT, Pop1, Pop4, Poxm, Pp1-87B, Pp2A-29B, Pp2B-14D, Pp2C1, Ppa, prd, pros, Prosap, Prp3, prtp, Prx5, Prx6b, ps, Psa,
Psc, psq, pst, ptc, Ptip, Ptp4E, Ptp61F, Ptp99A, Ptpmeg, Ptpmeg2, Ptx1, puc, pum, puml, Pur-alpha, px, PyK, pzg, qm, r2d2, Rab10, Rab11, Rab14, Rab35, Rab5,
Rab7, Rab8, RabX1, Rac2, Rack1, Raf, Ranbp21, RanBPM, Rap1, ras, RasGAP1, raskol, RASSF8, Rbbp5, Rbfox1, Rcd-1, Rcd5, rdgA, rdx, ReepA, Regnase-1, Remo, Reph, REPTOR, retm,
rg, Rga, Rhau, rho, rho-4, Rho1, RhoGAP18B, RhoGAP71E, RhoGAP92B, RhoGAP93B, RhoGAPp190, RhoGDI, RhoGEF2, rib, rictor, rin, Rip11, Rm62, RNF220, rno, RnpS1, robo1, robo2, Rok, Rox8,
Rph, RpL18A, RpL34b, RpLP0-like, Rpn8, rpr, RpS19a, RpS19b, RpS28a, RpS4, rt, Rtel1, Rtnl1, rudhira, rumi, run, rush, rut, S, S6k, salm, Sam-S, Sap130, Sar1, sba,
Sbds, SC35, SCAP, SCAR, schlank, scny, Scr, scramb2, scrib, Scsalpha2, scyl, sd, Sdc, SdhA, sdk, Sec16, Sec23, Sec61alpha, Sec63, SecS, Sema1a, Sema1b, Sema2a, senju, sens-2,
sesB, Sesn, Set2, Set8, Sf3b6, Sfxn2, sgg, sgl, Sgt, Sh3beta, SH3PX1, Shc, shn, shot, Shrm, Sik3, simj, Sirt1, Sk2, skd, SKIP, SkpA, sktl, sky, slgA,
Slh, sli, Slik, slim, slmb, slp1, slp2, Slu7, sm, smash, smg, Smg6, smid, Smox, SMSr, Smurf, sn, SNF4Agamma, sno, Snx27, Snx3, snz, so, sob, Socs16D,
Socs36E, sofe, sol, sotv, Sox102F, Sox14, Sox21b, SoxN, Sp1, Spase22-23, Spc25, spdi, spg, spi, Spn, SPoCk, spoon, SppL, spri, Sps1, Spt6, sqd, sqh, sqz, sr,
Src64B, SREBP, srl, Srp19, Srp9, ss, ssh, Ssl1, ssp2, ssp3, sstn, ssx, Stat92E, stck, stg, sti, Stt3A, stwl, stx, sty, Su(dx), Su(H), su(Hw), su(sable), Su(Tpl),
Su(var)2-10, Su(z)2, Surf4, Surf6, Svil, svp, swm, sws, Sym, Synd, Synj, Syx13, Syx18, Syx1A, Syx8, Tab2, tacc, TAF1C-like, Taf4, Tailor, tal-1A, tal-2A, tal-3A, tal-AA, Tango5,
Tao, tara, tay, Tbc1d8-9, Tdg, Tdrd3, tey, Tina-1, Tip60, Tis11, tkv, Tl, Tm1, Tmem214, tmod, tna, Tnks, Tnpo, Tom40, Top1, Topors, tou, toy, Tpr2, Tpst,
Traf4, tral, TRAM, trbl, Trf4-1, trh, trio, Trl, trn, Trp1, trx, Tsen34, tsh, Tsp42Ea, Tsp42Ed, Tsp42Ee, Tsp96F, ttk, TTLL12, TTLL4B, ttv, Tudor-SN, tup, tutl, tweek,
twi, twin, tws, tyf, Uba1, Uba2, Ubc2, Ubc6, UbcE2H, Ube3a, Ubi-p5E, Ubqn, Ubr3, Uch-L5, Ucp4A, Uev1A, Ufc1, Ufd1, Ugt316A1, Unc-115a, unc-4, unc-5, unk, upd1, upSET,
ush, usp, Usp10, Usp12-46, Usp15-31, Usp16-45, Usp2, Usp30, Usp47, Usp5, Vap33, velo, vg, Vha100-2, Vha16-1, Vha55, vig, vimar, vnd, Vps33B, Vps39, vsg, Vsx1, Vsx2, vvl,
wap, wapl, wcy, wdb, wde, wdn, Wdr62, wech, wkd, wnd, woc, Wsck, wts, Xe7, Xrp1, yata, yem, Ype, Ypel, yps, zf30C, Zip99C, Ziz, ZnT63C, zpg,
Zw
